DNA-directed RNA polymerase (gene POLR2B, UniProt A5PJW8, BMDBP01087)

Organism: Bos taurus
Type: enzyme
EC: 2.7.7.6, 3.1.13.-, 2.7.7.48
General function: Transcription
Specific function: DNA-dependent RNA polymerase catalyzes the transcription of DNA into RNA using the four ribonucleoside triphosphates as substrates.

Associated metabolites:
Guanosine; Pyrophosphate; Triphosphate